Possible Homo sapiens genes, matched automatically to the figure's text: CHEK1, ATR, TP53

Caption: Proposed effects of UVB and caffeine on the ATR/Chk1/cyclin B1 pathway and premature chromatin condensation. The signal that DNA synthesis is not complete (and that chromatin condensation and mitosis should not start) is sent by ATR after it is recruited to stalled replication forks that have been coated by replication protein A. ATR-mediated phosphorylation of Chk1 results in a decreased level and function of cyclin B1, which delays mitotic entry and prevents premature chromatin condensation and mitosis. Inhibition of the ATR/Chk1 pathway in UVB-treated cells should result in a premature increase in cyclin B1 and premature chromatin condensation, mitosis, and cell death, probably by mitotic catastrophe followed by apoptosis, as suggested by Brown and Attardi (). Adapted with permission from Nghiem et al. ().
Paper: Effect of Caffeine on the ATR/Chk1 Pathway in the Epidermis of UVB-Irradiated Mice. Yao-Ping Lu, et al. Cancer Res. ;68(7):2523-2529. PMC2562529, F1
Pathway figure: Proposed effects of UVB and caffeine on the ATR/Chk1/cyclin B1 pathway and premature chromatin condensation
